Ortholog: retrograde regulation protein 2
KEGG ortholog K11369
Symbol: RTG2

Genes in model organisms:
Saccharomyces cerevisiae (budding yeast): RTG2
